DAGLA
Organism: Homo sapiens
Identifier: Q9Y4D2
Protein name: Diacylglycerol lipase-alpha

Regulation collected from pathway and interaction resources:
- CAMK2A (Calcium/calmodulin-dependent protein kinase type II subunit alpha) inhibits DAGLA [PhosphoSite, SIGNOR, iPTMnet; PMID 23502535]
- MYC (Myc proto-oncogene protein) inhibits DAGLA [SPIKE; PMID 17093053]
- AR (Androgen receptor) regulates transcription of DAGLA [HTRIdb; PMID 20610535]
- Phosphorylation at Ser782 by CAMK2A [PhosphoSite, SIGNOR; PMID 23502535]
- Phosphorylation at Ser808 by CAMK2A [PhosphoSite, SIGNOR; PMID 23502535]

Intercellular roles and location: cell surface, cell surface ligand, extracellular, intracellular, plasma membrane, receptor, transmembrane